Reaction: 2 NADH + 2 H+ + (1R)-(-)-Camphorquinone <-> 2 NAD+ + 1,7,7-trimethylbicyclo[2.2.1]heptane-2,3-diol (SABIO-RK)

Rattus norvegicus: 3(or 17)beta-hydroxysteroid dehydrogenase (EC 1.1.1.51), Akr1c12 (Q2MHD9). Source: Molecular cloning of a novel type of rat cytoplasmic 17beta-hydroxysteroid dehydrogenase distinct from the type 5 isozyme (PMID 16788056).
  - H+ + NADH + (1R)-(-)-Camphorquinone => 1,7,7-trimethylbicyclo[2.2.1]heptane-2,3-diol + NAD+; tissue liver; rate law Michaelis-Menten; recombinant; pH 7.4, 25 °C; kcat 1.3 s^-1, kcat/Km((1R)-(-)-Camphorquinone) 4e+04 M^-1 s^-1, concentration(NADH) 0.0001 M, Km((1R)-(-)-Camphorquinone) 3.3e-05 M
Rattus norvegicus: estradiol 17beta-dehydrogenase (EC 1.1.1.62), Akr1c1 (Q3MHS3). Source: Molecular cloning of a novel type of rat cytoplasmic 17beta-hydroxysteroid dehydrogenase distinct from the type 5 isozyme (PMID 16788056).
  - H+ + (1R)-(-)-Camphorquinone + NADH => 1,7,7-trimethylbicyclo[2.2.1]heptane-2,3-diol + NAD+; tissue liver; rate law Michaelis-Menten; recombinant; pH 7.4, 25 °C; kcat/Km(NADH) 6.333e+04 M^-1 s^-1, kcat 1.647 s^-1, Km(NADH) 2.6e-05 M, concentration((1R)-(-)-Camphorquinone) 0.0002 M
  - H+ + NADH + (1R)-(-)-Camphorquinone => NAD+ + 1,7,7-trimethylbicyclo[2.2.1]heptane-2,3-diol; tissue liver; rate law Michaelis-Menten; recombinant; pH 7.4, 25 °C; concentration((1R)-(-)-Camphorquinone) 0 to 0.0002 M, concentration(NADH) 0.0001 M, Km((1R)-(-)-Camphorquinone) 1.9e-05 M, kcat 1.647 s^-1